# exopolysaccharide production protein ExoQ
KEGG ortholog K16567
Symbol: exoQ

Functional classification:
- KEGG Orthology (KO) > Not Included in Pathway or Brite > Unclassified: metabolism > Glycan metabolism

Cross-references:
- COG: COG3307

References:
- Skorupska A et al. Rhizobial exopolysaccharides: genetic control and symbiotic functions. Microb Cell Fact 5:7 (2006) PMID:16483356
